SRPK3 (Homo sapiens): relations recorded in Comparative Toxicogenomics Database

SRPK3 is affected by 4,4'-sulfonyldiphenol [PMID 31601247]; aristolochic acid A [PMID 33212167]; benzo[a]pyrene [PMID 27901495]; cisplatin [PMID 27392435]; gold molecular entity [PMID 34973136]; hydralazine [PMID 17183730]; mono(2-ethylhexyl) phthalate [PMID 36695872]; sunitinib [PMID 31533062]; valproic acid [PMID 17183730, 29154799].